Ppard (MGI:MGI:101884)
GO-CAM causal activity model. Organism: Mus musculus.

Annotated activities:
- Ppard has DNA binding [PMID 8041794]
- Ppard acts causally upstream of or within epidermis development [PMID 10866668]
- Ppard acts causally upstream of or within axon ensheathment [PMID 10866668]
- Ppard acts causally upstream of or within not negative regulation of epithelial cell proliferation (occurs in intestine) [PMID 11756685]
- Ppard acts causally upstream of or within wound healing [PMID 11514592]
- Ppard acts causally upstream of or within positive regulation of cell population proliferation [PMID 11756685]
- Ppard acts causally upstream of or within cell-substrate adhesion [PMID 11514592]
- Ppard acts causally upstream of or within embryo implantation [PMID 10385625]
- Ppard acts causally upstream of or within adipose tissue development (results in development of adipose tissue) [PMID 11756685]
- Ppard acts causally upstream of or within regulation of fat cell differentiation (occurs in white fat) [PMID 11756685]
- Ppard acts causally upstream of or within keratinocyte migration [PMID 11514592]
- Ppard acts causally upstream of or within negative regulation of epithelial cell proliferation (occurs in intestine epithelium) [PMID 14758356]
- Ppard acts causally upstream of or within lipid metabolic process [PMID 10866668]
- Ppard acts causally upstream of or within regulation of cell population proliferation (occurs in intestine) [PMID 15380519]
- Ppard acts causally upstream of or within cell differentiation (results in acquisition of features of trophoblast cell) [PMID 16581799]
- Ppard acts causally upstream of or within regulation of cell population proliferation [PMID 10866668]
- Ppard acts causally upstream of or within placenta development (results in development of placenta) [PMID 11756685]
- Ppard acts causally upstream of or within anagen (occurs in coat hair follicle) [PMID 15713628]
- Ppard acts causally upstream of or within cellular response to hypoxia (occurs in cardiac muscle tissue) [PMID 24011070]
- Ppard acts causally upstream of or within negative regulation of transcription by RNA polymerase II [PMID 8041794]
- Ppard acts causally upstream of or within positive regulation of phosphatidylinositol 3-kinase/protein kinase B signal transduction [PMID 16581799]
- Ppard acts causally upstream of or within placenta development (results in development of extraembryonic component) [PMID 11756685]
- Ppard acts causally upstream of or within keratinocyte proliferation [PMID 11511099]
- Ppard acts causally upstream of or within regulation of fat cell differentiation (occurs in brown fat) [PMID 11756685]
- Ppard has nuclear receptor activity [PMID 10866668]
- Ppard has protein binding; input Rxra [PMID 10385625]
- Ppard has protein binding; input Ncoa1 [PMID 15001550]
- Ppard has protein binding; input Nrip1 [PMID 15001550]
- Ppard has protein binding; input Ncoa3 [PMID 15001550]
- Ppard has protein binding; input Med1 [PMID 15001550]
- Ppard has protein binding; input Ncoa2 [PMID 15001550]
- Ppard has protein binding; input Ncor2 [PMID 15001550]
- Ppard has protein binding; input Ncor1 [PMID 15001550]
Other statements:
- Ppard (located in nucleus) [PMID 10385625]